C4a-C6a:*-O6a:C6a+O4a-C6a+O6a
KEGG reaction class RC00305 (atom-type changes at the reaction centre, the different atoms and the matched atoms)

[Substrate-product pairs]
- Glyoxylate / Oxalate

[Reactions]
- Glyoxylate + Oxygen + H2O <=> Oxalate + Hydrogen peroxide (R00466)

[Pathways]
- Glyoxylate and dicarboxylate metabolism (rn00630)
- Metabolic pathways (rn01100)
